MNXR147132: dolichyl-phosphate beta-D-mannosyltransferase

Reaction: GDP (MNXM1103285) + Dolichyl phosphate D-mannose (MNXM2667) = GDP-alpha-D-mannose (MNXM1104188) + Dolichol phosphate, human uterine homolog (MNXM1107956) + H(+) (MNXM1)
Mass and charge balanced.
Compounds:
- GDP (MNXM1103285; chebi:58189), C10H12N5O11P2, charge -3, SMILES NC1=NC2=C(N=CN2[C@@H]2O[C@H](COP(=O)([O-])OP(=O)([O-])[O-])[C@@H](O)[C@H]2O)C(=O)N1
- Dolichyl phosphate D-mannose (MNXM2667; sabiorkM:6903), C31H55O9P, charge 0, SMILES CC(C)=CCC/C(C)=C/CC/C(C)=C/CC/C(C)=C\CCC(C)CCOP(=O)(O)O[C@@H]1O[C@H](CO)[C@@H](O)[C@H](O)[C@@H]1O
- GDP-alpha-D-mannose (MNXM1104188; chebi:57527), C16H23N5O16P2, charge -2, SMILES NC1=NC2=C(N=CN2[C@@H]2O[C@H](COP(=O)([O-])OP(=O)([O-])O[C@H]3O[C@H](CO)[C@@H](O)[C@H](O)[C@@H]3O)[C@@H](O)[C@H]2O)C(=O)N1
- Dolichol phosphate, human uterine homolog (MNXM1107956; biggM:dolp_U), C25H43O4P, charge -2, SMILES CC(C)=CCC/C(C)=C/CC/C(C)=C/CC/C(C)=C\CCC(C)CCOP(=O)([O-])[O-]
- H(+) (MNXM1; mnx:PROTON), H, charge 1, SMILES [H+]
EC numbers: 2.4.1.83 (dolichyl-phosphate beta-D-mannosyltransferase)

The same reaction in each source database:
- SABIO-RK 1301: GDPmannose + Dolichyl phosphate = GDP + Dolichyl phosphate D-mannose
- VMH HMR_7271: GDP-alpha-D-mannose(2-) + dolichyl phosphate(2-) => GDP + Dolichyl phosphate D-mannose, human liver homolog
